Pathway: (R)-pantothenate biosynthesis
Organism: Anaplasma marginale (strain Florida)

Class: Cofactor biosynthesis

Sub-pathway: (R)-pantoate from 3-methyl-2-oxobutanoate
Step 1 of 2: 3-methyl-2-oxobutanoate hydroxymethyltransferase, gene panB (AMF_104), UniProt B9KHN0, EC 2.1.2.11
  (6R)-5,10-methylene-5,6,7,8-tetrahydrofolate + 3-methyl-2-oxobutanoate + H2O = 2-dehydropantoate + (6S)-5,6,7,8-tetrahydrofolate [RHEA:11824]
  Cofactors: Mg(2+)
  Location: Cytoplasm
  Function: Catalyzes the reversible reaction in which hydroxymethyl group from 5,10-methylenetetrahydrofolate is transferred onto alpha-ketoisovalerate to form ketopantoate.
  Evidence for the pathway: by sequence model
